Taurine and hypotaurine metabolism

ModelSEED model template for archaea, version 6. Each reaction is followed by the functional roles that bring it into a model.

H+ + L-Cysteate => CO2 + Taurine (rxn01231; conditional)
H2O + NAD + Hypotaurine <=> NADH + H+ + Taurine (rxn01230; conditional)
O2 + Cysteamine => H+ + Hypotaurine (rxn01785; conditional)
2 Cytochrome c3+ + Isethionate <=> 2 H+ + 2 Cytochrome c2+ + Sulfoacetaldehyde (rxn04790; gapfilling)
Phosphate + Sulfoacetaldehyde <=> Sulfite + Acetylphosphate (rxn03923; conditional)
  requires: Sulfoacetaldehyde acetyltransferase (EC 2.3.3.15)
2-Oxoglutarate + Taurine <=> L-Glutamate + Sulfoacetaldehyde (rxn01233; conditional)
H2O + NAD + Sulfoacetaldehyde <=> NADH + 2 H+ + Sulfoacetate (rxn04789; conditional)
H2O + 2 Cytochrome c3+ + Taurine <=> NH3 + 2 H+ + 2 Cytochrome c2+ + Sulfoacetaldehyde (rxn01234; conditional)
Pyruvate + Taurine <=> L-Alanine + Sulfoacetaldehyde (rxn03924; conditional)
ATP + Taurocyamine => ADP + H+ + N-Phosphotaurocyamine (rxn02685; conditional)
O2 + 2-Oxoglutarate + Taurine => CO2 + Succinate + Sulfite + Aminoacetaldehyde (rxn03630; conditional)
  requires: Alpha-ketoglutarate-dependent taurine dioxygenase (EC 1.14.11.17)
L-Arginine + Taurine <=> Ornithine + Taurocyamine (rxn14301; conditional)